RPS6KA3: innate immunity interactions
Curated in InnateDB. Organism: Homo sapiens.

- MAPK1 interacts with RPS6KA3 (physical association). anti tag coimmunoprecipitation, embryonic kidney cell line, PMID 12832467; affinity chromatography technology, PMID 8939914; affinity chromatography technology, PMID 9915826; proximity ligation assay, PMID 25241761; affinity chromatography technology, PMID 23602568; affinity chromatography technology, PMID 12016217
- MAPK3 interacts with RPS6KA3 (physical association). anti tag coimmunoprecipitation, embryonic kidney cell line, PMID 12832467; affinity chromatography technology, PMID 8939914; proximity ligation assay, PMID 25241761
- RPS6KA3 physically interacts with ESR1 (physical interaction). anti tag coimmunoprecipitation, fibroblast, kidney cell line, PMID 11432835
- ZMYM5 interacts with RPS6KA3 (physical association). anti tag coimmunoprecipitation, epithelial cell, embryonic kidney cell line, PMID 26186194